Glycerophospholipid metabolism in Bacillus cytotoxicus (strain DSM 22905 / CIP 110041 / 391-98 / NVH 391-98)

Class: Membrane lipid metabolism

Member: Glycerol-3-phosphate dehydrogenase [NAD(P)+], gene gpsA (Bcer98_1228), UniProt A7GN42, EC 1.1.1.94
  dihydroxyacetone phosphate + NADH + H(+) => sn-glycerol 3-phosphate + NAD(+) [RHEA:11092]
  dihydroxyacetone phosphate + NADPH + H(+) => sn-glycerol 3-phosphate + NADP(+) [RHEA:11096]
  Location: Cytoplasm
  Evidence for the pathway: by sequence model
Member: Heptaprenylglyceryl phosphate synthase, gene pcrB (Bcer98_0284), UniProt A7GKI9, EC 2.5.1.n9
  sn-glycerol 1-phosphate + all-trans-heptaprenyl diphosphate = 3-heptaprenyl-sn-glycero-1-phosphate + diphosphate [RHEA:33495]
  Cofactors: Mg(2+)
  Function: Prenyltransferase that catalyzes in vivo the transfer of the heptaprenyl moiety of heptaprenyl pyrophosphate (HepPP; 35 carbon atoms) to the C3 hydroxyl of sn-glycerol-1-phosphate (G1P), producing heptaprenylglyceryl phosphate (HepGP). This reaction is an ether-bond-formation step in the biosynthesis of archaea-type G1P-based membrane lipids found in Bacillales.
  Evidence for the pathway: by sequence model
